Compound: Sulfasalazine
KEGG compound C07316
Also called: Salicylazosulfapyridine; Salazosulfapyridine

Properties
* Formula: C18H14N4O5S
* Exact mass: 398.0685
* Mol weight: 398.39

Comment
* Same as: D00448

Cross-references
* CAS: 599-79-1
* PubChem: 9524
* ChEBI: 9334
* PDB-CCD: SAS[PDBj]
* NIKKAJI: J2.073G
